Pathway figure: Protein interactome of genes downregulated upon productive HPV16 infection of epithelial tissue types
Paper: Tissue-Specific Gene Expression during Productive Human Papillomavirus 16 Infection of Cervical, Foreskin, and Tonsil Epithelium. Sreejata Chatterjee, et al. J Virol. 2019 Sep 1;93(17):e00915-19. PMC6694821, F6
Automatic matches of the figure's words to Homo sapiens gene names (unchecked): MMP10, TCN1, SERPINE2, CTH, PRSS3, TST, CGA, PTHLH, NDN, NAMPT, INA, NTM, RIT1, FUT3, TPD52L1, FUT2, IL1B, F11R, LCE1D, MAFF, NTN4, PRKCH, GPX2, LCE1E, HBEGF, PGF, NFKB2, SAA1, LAMC2, ALOX12, LYPD6B, LYPD2, PPBP, PPARD, CXCL1, DHRS9, IDH1, TM7SF2, PLA2G7, RORA, ODC1, ST3GAL1, SPNS2, AMACR, NDRG2, FYN, GAB2, MYO6, GSN, PTK6, RNF144B, EPHA1, KLK3, LCN2, MAP3K8, TIMP2, KLK7, GAS7, UBC, FLG, CGN, JMY, TGFA, AMFR, CLDN1, ERBB3, TJP3, S100A4, YOD1, HELZ, WDR1, GPNMB, PCK2, PDK4, IFIT1, GAST, TNFRSF21, IL36RN, MX1, TMPRSS11D, NLRP2, OASL, IFIT3, DDX60, UGDH, ISG15, IFI44L, ASNS, PARP1, FOSB, SLPI, PTGES, RGS2, TRIM22, TNFSF10, IL36G, HLA-A, RSAD2, OAS2, IL18R1, OAS3, CD276, VLDLR, HLA-F, IFITM2, BTG2, MX2, IRF9, SP110, PLCG2, RPTN, OAS1, XAF1, CALB2, IFIH1, IRF7, ERN1, VAV3, TAP1, BST2, HLA-G, SP100, CCL20, GAL, COL18A1, B2M, SMOX, TYMP, HFE, SLC40A1

Caption: Protein interactome of genes downregulated upon productive HPV16 infection of epithelial tissue types. The CLUSTER function (STRING database) was used to identify the most relevant protein interactions among the upregulated targets. Cytoscape software (3.6.0) was used to construct the networks, using yFiles hierarchic layout. (a to c) In HPV16 cervical tissue, clusters representing proteins involved in epithelial differentiation and ECM organization were identified. (d and e) Several immune response-related proteins, including type I interferon signaling pathway candidates, formed the major clusters in HPV16 foreskin. Owing to a minimum number of gene expression changes, we obtain a single cluster in HPV16 tonsil that comprises proteins involved in ECM organization and hemidesmosome assembly (c).
